3-terminal-unsaturated-sugars (cpd22083) in ModelSEED biochemistry

formula C10H14O11P2R2, charge -2; SMILES *OP(=O)([O-])OC[C@H]1O[C@@H](*)C[C@@H]1OP(=O)([O-])OC[C@H](O)/C=C/C=O

Synonyms: a 3'-end deoxyribonucleotide 2,3-dehydro-2,3-deoxyribose phosphate residue; a DNA 3'-alpha-beta-unsaturated aldehyde; a DNA with 3'-terminal unsaturated sugar; a [DNA]-3'-alpha,beta-unsaturated aldehyde

MetaCyc 3-terminal-unsaturated-sugars, a-DNA-3-alpha-beta-unsaturated-aldehyde

Formed in:
- DNA-containing-abasic-Sites <=> 2 H+ + 3-terminal-unsaturated-sugars + 5-Phosphopolynucleotides (rxn18958, EC 4.2.99.18)
- DNA-containing-abasic-Sites <=> H+ + 3-terminal-unsaturated-sugars + 5-Phospho-terminated-DNAs (rxn41095, EC 4.2.99.18)
- H2O + a thymine glycol in DNA <=> H+ + 3-terminal-unsaturated-sugars + 5-Phospho-DNA + 5,6-dihydroxy-5-methyldihydropyrimidine-2,4(1H,3H)-dione (rxn57484)
- H2O + Damaged-DNA-Pyrimidine <=> H+ + 3-terminal-unsaturated-sugars + 5-Phospho-terminated-DNAs + Modified-Bases (rxn58585)
- H2O + a uracil in DNA (I) <=> H+ + Uracil + 3-terminal-unsaturated-sugars + 5-Phospho-terminated-DNAs (rxn59648)